Transcription factor networks of oligodendrogliomas treated with adjuvant radiotherapy or observation inform prognosis
Transcription factor networks of oligodendrogliomas treated with adjuvant radiotherapy or observation inform prognosis. Jonathan So, et al. Neuro Oncol. 2021 May;23(5):795-802. PMC8099467, F4

(A) Diagram depicting the hypoxia signaling pathway. In normoxic conditions, HIF1/3 becomes prolyl hydroxylated which leads to dimer formation with VHL that shuttles the complex to proteasomal degradation. In hypoxia, HIF1/3 is more stable and translocates to the nucleus to initiate transcription of target genes with ARNT as a co-factor. (B) Diagram depicting the circadian pathway in this study of oligodendrogliomas. ARNT and ARNTL heterodimerize with CLOCK to initiate transcription of genes. Genes PER1/2, CRY1/2, and REV-ERBs are transduced and inhibit the CLOCK complex in a negative feedback loop. CREB3L3 is targeted by the ARTNL/CLOCK complex, which acts as a transcription factor to upregulate its own target genes. Figure generated using BioRender.

Text mining of the figure suggests these Homo sapiens genes: VHL, CRY1, PER1, PER2, CREB3L3
